Relations of Homo sapiens GPR87 in Comparative Toxicogenomics Database, through Pathway Commons
Pathway Commons computed the links between genes from records about chemicals. Many just mean that two genes share a chemical or a treatment in the cited papers.

GPR87 has its expression controlled by NOG [PMID 27188386].
GPR87 is affected by (-)-epigallocatechin 3-gallate [PMID 22079256]; 17beta-estradiol [PMID 19619570]; 2,3,7,8-tetrachlorodibenzodioxine [PMID 19619570, 20106945]; 5-fluorouracil [PMID 24737281]; Arsenic Trioxide [PMID 26705709]; BKM120 [PMID 36139627]; N(alpha)-methyl-L-tryptophan [PMID 31054353]; N-Nitrosopyrrolidine [PMID 32234424]; O-methyleugenol [PMID 32234424]; adefovir pivoxil [PMID 25596134]; aflatoxin B1 [PMID 20106945, 22100608, 27153756, 32234424]; all-trans-retinoic acid [PMID 21934132]; bazedoxifene [PMID 19914376]; benzo[a]pyrene [PMID 20106945, 27901495, 32234424]; bis(2-ethylhexyl) phthalate [PMID 31163220]; bisphenol A [PMID 26063408, 33476716]; cadmium dichloride [PMID 25596134]; carbamazepine [PMID 25979313]; chloroacetaldehyde [PMID 25596134]; cidofovir anhydrous [PMID 25596134]; cisplatin [PMID 25596134, 27392435]; clodronic acid [PMID 25596134]; cyclosporin A [PMID 20106945]; dioxygen [PMID 25596134]; dorsomorphin [PMID 27188386].
GPR87 is affected by ethyl methanesulfonate [PMID 23649840]; formaldehyde [PMID 23649840, 28937961]; ifosfamide [PMID 25596134]; mercury dibromide [PMID 26272509, 27188386]; methyl methanesulfonate [PMID 23649840]; paracetamol [PMID 29067470]; phenylmercury acetate [PMID 26272509, 27188386]; potassium bromate [PMID 30559759]; potassium chromate [PMID 22079256]; propanal [PMID 26079696]; sotorasib [PMID 36139627]; trametinib [PMID 36139627]; valproic acid [PMID 24935251, 28001369].